A KEGG ortholog group

Functional classification:
- KEGG Orthology (KO) > Brite Hierarchies > Protein families: metabolism > Protein kinases
- Enzymes > 2. Transferases > 2.7  Transferring phosphorus-containing groups > 2.7.11  Protein-serine/threonine kinases > 2.7.11.1  non-specific serine/threonine protein kinase
- Protein kinases > Serine/threonine kinases: Other > Bacterial family

Name of this ortholog: serine/threonine protein kinase, bacterial
KEGG ortholog K08884
EC: 2.7.11.1

Genes in model organisms:
- Bacillus subtilis subsp. subtilis 168: yabT, ybdM
- Mycobacterium tuberculosis H37Rv: pknD, pknE, pknF, pknL, pknI
- Synechocystis sp. PCC 6803: pknA, slr0599

Cross-references:
- COG: COG0515
